Pathway figure: Novel Phosphopeptide Microarray Based Interactome Map in Breast Cancer Cells Reveals Phosphoprotein-GRB2 Cell Signaling Networks
Paper: A Novel Phosphopeptide Microarray Based Interactome Map in Breast Cancer Cells Reveals Phosphoprotein-GRB2 Cell Signaling Networks. Srinivasan Krishnamoorthy, et al. PLoS One. 2013;8(6):e67634. PMC3694890, F8
Text mining of the figure suggests these Homo sapiens genes: GRB2, FLT3, EGFR, TIE1, FYN, SOS1, PTPN11, GSPT1, PTPN6, FRS2, PTPRA, PILRA, SRC, IRS1, IRS4, SHC1, STAT3, PLCG1, SH3BP2, LYN, LAX1, SYK, LAT, CSF3R, EPOR, ZAP70, VAV1, GRAP2

Caption: The GRB2-pY proteome interactions imply cross-talk between various signaling pathways that are functional to initiate various cellular responses. The GBR2 interactome revealed connections of RTK pathways with both classical GRB2-SOS-RAS cascade with PI3K-IRS1 cascade leading to AKT and ERK activation. The crosstalk between growth factor and cytokine signaling pathways as revealed by major receptors and adaptors and other downstream proteins. Upregulation of negative regulation of immune signaling pathways in tumor cells indicate the preparedness of tumor cells to fight and survive attack from host immune signaling mechanisms. Novel interactions are marked by red arrows.
